Category: bHLH
Organism: Homo sapiens
Source: Lambert2018, binding domain

Members (111):
- AHR, AHRR, ARNT, ARNT2, ASCL1, ASCL2, ASCL3, ASCL4, ASCL5, ATOH1, ATOH7, ATOH8, BHLHA15, BHLHA9, BHLHE22, BHLHE23, BHLHE40, BHLHE41, BMAL1, BMAL2, CLOCK, EPAS1, FERD3L, FIGLA, HAND1, HAND2, HELT, HES1, HES2, HES3, HES4, HES5, HES6, HES7, HEY1, HEY2, HEYL, HIF1A, HIF3A, ID1, ID2, ID3, ID4, LYL1, MAX, MESP1, MESP2, MITF, MLX, MLXIP
- MLXIPL, MNT, MSC, MSGN1, MXD1, MXD3, MXD4, MXI1, MYC, MYCL, MYCN, MYF5, MYF6, MYOD1, MYOG, NCOA1, NCOA2, NCOA3, NEUROD1, NEUROD2, NEUROD4, NEUROD6, NEUROG1, NEUROG2, NEUROG3, NHLH1, NHLH2, NPAS1, NPAS2, NPAS3, NPAS4, OLIG1, OLIG2, OLIG3, PTF1A, SCX, SIM1, SIM2, SOHLH1, SOHLH2, SREBF1, SREBF2, TAL1, TAL2, TCF12, TCF15, TCF21, TCF23, TCF24, TCF3
- TCF4, TCFL5, TFAP4, TFE3, TFEB, TFEC, TWIST1, TWIST2, USF1, USF2, USF3